Organism: Homo sapiens

Steps:

Reaction 1: GAB1 binds PTPN11
Phosphorylated tyrosine residues Y627 and Y659 of GAB1 serve as docking sites for the N-terminal and C-terminal SH2 domains of PTNP11 (SHP2), respectively, thus recruiting PTNP11 to the activated MET receptor (Schaeper et al. 2000, Cunnick et al. 2001). During mouse embryonic development, Gab1-mediated recruitment of Ptpn11 is crucial for Met receptor-directed placental development and migration of muscle progenitor cells to the limbs (Schaeper et al. 2007). PTPN11 is phosphorylated in response to HGF treatment, although phosphorylation sites and direct MET involvement have not been examined (Duan et al. 2006). Phosphorylation of PTPN11 at tyrosine residues Y542 and Y580 of splicing isoform 2 (matching Y546 and Y584 of PTPN11 splicing isoform 1) is required for PTPN11 phosphatase activity and for the recruitment of downstream effectors, such as GRB2 (Lu et al. 2001). Phosphorylation of PTPN11 in response to HGF treatment is required for the recruitment and activation of sphingosine kinase SPHK1, which may play a role in HGF-induced cell scattering (Duan et al. 2006). While PTPN11 promotes MAPK3/1 (ERK1/2) signaling downstream of MET, it can also dephosphorylate MET on unidentified tyrosine residues (Furcht et al. 2014).
HGF:p-4Y-MET:p-5Y-GAB1, HGF:p-4Y-MET:GRB2-1:p-5Y-GAB1 [plasma membrane] + PTPN11 [cytosol] → HGF:p-4Y-MET:p-5Y-GAB1, HGF:p-4Y-MET:GRB2-1:p-5Y-GAB1:PTPN11 [plasma membrane]
Where:
  HGF:p-4Y-MET:p-5Y-GAB1, HGF:p-4Y-MET:GRB2-1:p-5Y-GAB1 = any of HGF:p-4Y-MET dimer:GRB2-1:p-5Y-GAB1, HGF:p-4Y-MET dimer:p-5Y-GAB1
  HGF:p-4Y-MET dimer:GRB2-1:p-5Y-GAB1 = complex of GRB2-1, HGF:p-4Y-MET dimer, p-5Y-GAB1
  HGF:p-4Y-MET dimer = complex of 2 HGF dimer:p-4Y-MET
  HGF dimer:p-4Y-MET = complex of p-4Y-MET {O4'-phospho-L-tyrosine at 1234, O4'-phospho-L-tyrosine at 1235, O4'-phospho-L-tyrosine at 1349, O4'-phospho-L-tyrosine at 1356}, HGF dimer
  HGF dimer = complex of HGF(495-728), HGF(32-494)
  p-5Y-GAB1: with O4'-phospho-L-tyrosine at 627, O4'-phospho-L-tyrosine at 659, O4'-phospho-L-tyrosine at 447, O4'-phospho-L-tyrosine at 472, O4'-phospho-L-tyrosine at 589
  HGF:p-4Y-MET dimer:p-5Y-GAB1 = complex of HGF:p-4Y-MET dimer, p-5Y-GAB1
  HGF:p-4Y-MET:p-5Y-GAB1, HGF:p-4Y-MET:GRB2-1:p-5Y-GAB1:PTPN11 = complex of HGF:p-4Y-MET:p-5Y-GAB1, HGF:p-4Y-MET:GRB2-1:p-5Y-GAB1, PTPN11
PMID: 17881575, 11323411, 16765027, 10871282, 24951116, 11684012
Follows, from another pathway: MET phosphorylates GAB1

Participating genes (5): GAB1, GRB2, HGF, MET, PTPN11

Name of the pathway: MET activates PTPN11
Reactome R-HSA-8865999

Parent pathway: Signaling by MET

PTPN11 (SHP2), recruited to activated MET receptor through GAB1, is phosphorylated in response to HGF treatment, although phosphorylation sites and direct MET involvement have not been examined (Schaeper et al. 2000, Duan et al. 2006). Phosphorylation of PTPN11 in response to HGF treatment is required for the recruitment and activation of sphingosine kinase SPHK1, which may play a role in HGF-induced cell scattering (Duan et al. 2006). While PTPN11 promotes MAPK3/1 (ERK1/2) signaling downstream of MET, it can also dephosphorylate MET on unidentified tyrosine residues (Furcht et al. 2014).
PMID: 16765027, 10871282, 24951116